Molecular and cellular mode of action of energy disruptors
Energy disruptors: rising stars in anticancer therapy?. F Bost, et al. Oncogenesis. 2016 Jan;5(1):e188. PMC4728676, F1

Molecular and cellular mode of action of energy disruptors. 2-Deoxyglucose inhibits glycolysis, it is phosphorylated by the hexokinase (HK) to produce 2-deoxglucose-6-phosphate (2-DG-6-P). Biguanides (metformin and phenformin) inhibit complex 1 of the electron transport chain (complexes 1 to 4 and the F0F1 ATP synthase). AICAR is converted in ZMP which activates the AMP-activated kinase (AMPK). The glycolysis converts glucose in pyruvate via a sequence of enzymatic reactions. The lactate dehydrogenase (LDH) catalyzes the conversion of pyruvate into lactate. Pyruvate can be addressed to the mitochondria and converted into acetyl-CoA by the pyruvate dehydrogenase (PDH), acetyl-CoA is then processed by the tricarboxylic acid (TCA) cycle. The TCA produces important intermediates but also cofactors (NADH and FADH2) required by the electron transport chain. The AMPK is phosphorylated by LKB1 or the CAMKK2 and activates TSC2 an inhibitor of mTORC1. It also inhibits and phosphorylates the acetyl-CoA carboxylase (ACC), the enzyme that converts the acetyl-CoA into malonyl-CoA, an inhibitor the Carnitine palmitoyltransferase-1 (CPT-1). Akt is activated by growth factors and PTEN is a negative regulator of the PI3K/Akt pathway. Akt phosphorylates and inhibits TSC2. CAMKK2, calcium/calmodulin-dependent protein kinase kinase 2; GSH, glutathione; PFK-1, phosphofructokinase-1; PHGDH, phosphoglycerate dehydrogenase; PI3K, phosphoinositide 3-kinase; TRX, thioredoxin; TSC2, tuberous sclerosis 2.

Automatic matches of the figure's words to Homo sapiens gene names (unchecked): PTEN, TSC2, PHGDH, CAMKK2
Automatic matches of the figure's words to Mus musculus gene names (unchecked): Pten, Tsc2, Phgdh, Camkk2, Acc
